MNXR165116: reaction in the MetaNetX namespace

Reaction: (2E)-geranyl diphosphate + L-glutamate = diphosphate + N-geranyl-L-glutamate
Mass and charge balanced.
EC numbers: 2.5.1

The same reaction in each source database:
- MetaCyc RXN-20869: geranyl diphosphate + L-glutamate => N-geranyl-L-glutamate + diphosphate
- Rhea 68156: (2E)-geranyl diphosphate + L-glutamate = N-geranyl-L-glutamate + diphosphate
